Respiratory distress/arrest leads to Increased Mortality
Key event relationship 433, AOP-Wiki
Upstream event: Respiratory distress/arrest
Downstream event: Increased Mortality

Part of:
- Acetylcholinesterase inhibition leading to acute mortality (AOP 16)

Description:
In cases of lethal cholinergic poisoning, mortality results from asphyxiation due to respiratory failure.

Biological plausibility:
-
A functioning respiratory system is essential for delivering oxygen to organ tissues throughout an organism. Thus, mortality results following respiratory failure.

Empirical evidence:
Mammals
-
In a study of suicidal ingestion of organophosphorus insecticides 15 out of 36 people died from respiratory paralysis, in spite of receiving ventilation support in the form of artificial respiration. (Wadia 1974)
-
In Sri Lanken cohort study, 376 patients with confirmed organophosphate poisoning were observed during the duration of their admission at 3 hospitals. 24% of patients in the study required intubation and half of the intubated patients died (Eddleston 2007).
-
A study in a rodent model of dichlorvos poisoning, found that poisoning caused a rapid lethal central apnea, followed by delayed impairment of pulmonary gas exchange with prominent airway secretions (Gaspari 2007 in Peter 2014).
-
A study of OP exposure in cats, dogs, rabbits, monkeys, sheep, goats, mice, rats, and guinea pigs found asphyxiation to be the cause of death (Candole 1953).
-
A study of cats exposed to the nerve agents, soman, sarin, tabun, and VX, concluded that central respiratory drive was the dominant cause of respiratory failure. Nerve agents were infused up until respiratory arrest, when the phrenic nerve was stimulated to test diaphragmatic contraction. Immediately following cessation of spontaneous respiration, stimulation at 100 Hz produced a tetanic contraction of the diaphragm (Rickett 1986).
Fish
-
Reduced oxygen utilization leads to mortality in trout (McKim, 1987)
-
An acute (24-h) exposure of fingerling rainbow trout to acephate found a dose-dependent relationship between inhibition of AChE, respiratory activity, and mortality. The LC50 values ranged from 1880-3160 mg/L, with 76-89% inhibition of AChE in dead fish (at a concentration of 950-4000 mg/L), and significant increase in respiration rates at a concentration of 2,000 mg/L (Duangsawasdi 1977, 1979).
-
In an acute exposure of Labeo rohita to malathion the fish were observed to be gulping air at the surface and a significant respiration rate/oxygen consumption rate, resulting in fish sinking to the bottom of the test vessels having little to no opercular movements followed by death (Patil 2008).
Birds
-
Birds die from respiratory distress after continued cholinergic stimulation exhausts the respiratory muscles. (Blackwell's Five-Minute Veterinary Consult: Avian)
-
Male quail (8-14 weeks old) exposed to a single dose of either dichlorvos or fenitrothion via subcutaneous injection at four treatment levels resulted in an 80% reduction of brain AChE, and a concurrent significant increase in acetylcholine as compared to controls, with mortality preceded by respiratory distress (Kobayashi 1983).

Uncertainties and inconsistencies:
-
No known qualitative inconsistencies or uncertainties associated with this relationship.

Quantitative understanding:
- We are unaware of any correlative relationships of significant predictive value with regard to this KER.

References:
-
Carey JL, Dunn C, Gaspari RJ., Central respiratory failure during acute organophosphate poisoning. Respir Physiol Neurobiol. 2013 Nov 1;189(2):403-10.
-
Duangsawasdi M. 1977. Organophosphate insecticide toxicity in rainbow trout (Salmo gairdneri). Effects of temperature and investigations on the sites of action. PhD thesis. University of Manitoba, Manitoba, Canada.
-
Duangsawasdi M, Klaverkamp JF. 1979. Acephate and fenitrothion toxicity in rainbow trout: Effects of temperature stress and investigations on the sites of action. In Aquatic Toxicology, Vol 2, STP 667. ASTM International, Philadelphia, PA, USA, pp 35–51.
-
Eddleston M, Mohamed F, Davies JO, Eyer P, Worek F, Sheriff MH, Buckley NA. 2006. Respiratory failure in acute organophosphorus pesticide self-poisoning. QJM. 99(8):513-22.
-
McKim, J.M., Schmieder, P.K., Niemi, G.J., Carlson, R.W., Henry, T.R. 1987. Use of respiratory‐cardiovascular responses of rainbow trout (Salmo gairdneri) in identifying acute toxicity syndromes in fish: Part 2. Malathion, carbaryl, acrolein, and benzaldehyde. Environ Toxicol Chem 6:313–328.
-
Gaspari, R.J., Paydarfar, D. 2007. Pathophysiology of respiratory failure following acute dichlorvos poisoning in a rodent model. Neurotoxicology. 28(3): 664-71.
-
Kobayashi H, Yuyama A, Kudo M, Matsusaka N. 1983. Effects of organophosphorus compounds, O,O‐dimethyl‐o‐(2,2‐dichlorovinyl)phosphate (DDVP) and O,O‐dimethyl‐o‐(3‐methyl 4‐nitrophenyl)phosphorothioate (fenitrothion), on brain acetylcholine content and acetylcholinesterase activity in Japanese quail. Toxicology 28:219–227.
-
Peter, J.V., Sudarsan, T.I. and Moran, J.L. 2014. Clinical features of organophosphate poisoning: A review of different classification systems and approaches. Indian J Crit Care Med. 18(11): 735–745.
-
Rickett, D.L., Glenn, J.F., Beers, E.T. 1986. Central respiratory effects versus neuromuscular actions of nerve agents. Neurotoxicology. 7(1): 225-36.
-
Wadia, R. S., Sadagopan, C., Amin, R. B., and Sardesai, H.V. 1974. Neurological manifestations of organophosphorus insecticide poisoning. J Neurol Neurosurg Psychiatry. 37(7): 841–847.
-
De Candole, C.A., Douglas, W.W., Evans, C.L., Holmes, R., Spencer, K.E., Torrance, R.W., Wilson, K.M. 1953. The failure of respiration in death by anticholinesterase poisoning. Br J Pharmacol Chemother. 8(4):466-75.